Ligand: sapitinib
Type: synthetic organic

Targets:
1. epidermal growth factor receptor [EGFR] (inhibitor, inhibition; pIC50 8.4; human; PMID 24900741)
2. erb-b2 receptor tyrosine kinase 2 [ERBB2] (inhibitor, inhibition; pIC50 7.8; human; PMID 24900741)
3. erb-b2 receptor tyrosine kinase 3 [ERBB3] (inhibitor, inhibition; pIC50 8.4; human; PMID 24900741)